Curated chemical-gene interactions, Comparative Toxicogenomics Database
Organism: Homo sapiens

The compound results in decreased activity of protein:
- CDK1, CDK2, CDK7, CDK9 (PMID 24102143)

Effects on cell and tissue processes:
- the compound results in decreased cell population proliferation, in Breast, Cell Line, Tumor (PMID 24444383)
- the compound results in increased positive regulation of cell death, in Mammary Glands, Human, Cell Line, Tumor (PMID 25330770)

Compound: N-(5-(((5-(1,1-dimethylethyl)-2-oxazolyl)methyl)thio)-2-thiazolyl)-4-piperidinecarboxamide (MeSH C484864)
